Reaction: NADP+ + 5beta-Cholestan-3-one <-> H+ + NADPH + Cholest-4-en-3-one (SABIO-RK)
KEGG Reaction: R02609